Kinetic measurements of one enzymatic reaction
Anas platyrhynchos: glucose 1-dehydrogenase (EC 1.1.1.47). Source: SUBCELLULAR DISTRIBUTION AND PROPERTIES OF HEPATIC GLUCOSE DEHYDROGENASES OF SELECTED VERTEBRATES (PMID 14342292).
  - forward direction; tissue liver; pH 7.9, 25 °C; Km(beta-D-Glucose) 2 M
Bacillus subtilis: glucose 1-dehydrogenase (EC 1.1.1.47), gdh (P12310). Source: Location and properties of glucose dehydrogenase in sporulating cells and spores of Bacillus subtilis (PMID 21162).
  - forward direction; tissue spore; pH 7.8, 23 °C; Vmax 0.001067 ± 0.00015 mol s^-1 g^-1, concentration(NAD+) 0.0005 M, Km(beta-D-Glucose) 0.0559 ± 0.0126 M, concentration(unknown compound) 0.0025 mg/ml
Bos taurus: glucose 1-dehydrogenase (EC 1.1.1.47).
  - forward direction; rate law Ordered Bi Bi; pH 9.5, 37 °C; Km(NAD+) 1.81e-05 ± 5e-07 M, Kd(NAD+) 6.49e-06 ± 3.3e-07 M, Km(beta-D-Glucose) 0.00415 ± 0.00014 M, Vmax 0.0001532 ± 7.833e-06 M s^-1, concentration(unknown compound) 4.7e-08 M
Bos taurus: glucose 1-dehydrogenase (EC 1.1.1.47). Source: SUBCELLULAR DISTRIBUTION AND PROPERTIES OF HEPATIC GLUCOSE DEHYDROGENASES OF SELECTED VERTEBRATES (PMID 14342292).
  - forward direction; tissue liver; pH 7.7, 25 °C; Vmax 9.6e-06 mol s^-1 g^-1, Km(beta-D-Glucose) 0.06 M
Bos taurus: glucose 1-dehydrogenase (EC 1.1.1.47). Source: A study of three enzymes acting on glucose in the lens of different species (PMID 6048806).
  - forward direction; tissue lens; rate law Michaelis-Menten; pH 7.4; Km(beta-D-Glucose) 0.64 to 0.74 M, concentration(beta-D-Glucose) 0.2 to 2 M, concentration(NAD+) 0.002 M
Bos taurus: glucose 1-dehydrogenase (EC 1.1.1.47). Source: Bovine liver glucose dehydrogenase: isolation and characterization (PMID 7092232).
  - forward direction; tissue liver; rate law Ordered Bi Bi; pH 8, 30 °C; Vmax 7.7e-05 ± 1.467e-05 M s^-1, concentration(unknown compound) 4.7e-08 M, Km(beta-D-Glucose) 0.00462 ± 0.00041 M, Km(NAD+) 2.28e-05 ± 1.6e-06 M, Kd(NAD+) 3.07e-06 ± 7.3e-07 M
  - forward direction; tissue liver; rate law Ordered Bi Bi; pH 9.5, 30 °C; Km(NAD+) 2.12e-05 ± 1.1e-06 M, concentration(unknown compound) 4.7e-08 M, Km(beta-D-Glucose) 0.00338 ± 0.00015 M, Kd(NAD+) 5.82e-06 ± 5.7e-07 M, Vmax 9.117e-05 ± 7.5e-06 M s^-1
  - forward direction; tissue liver; rate law Ordered Bi Bi; pH 10, 30 °C; Vmax 4.783e-05 ± 3.667e-06 M s^-1, Km(beta-D-Glucose) 0.00514 ± 0.00025 M, Km(NAD+) 1.13e-05 ± 9e-07 M, Kd(NAD+) 6.91e-06 ± 5.5e-07 M, concentration(unknown compound) 4.7e-08 M
  - forward direction; tissue liver; rate law Ordered Bi Bi; pH 7.5, 37 °C; Vmax 7.133e-05 ± 6.333e-06 M s^-1, concentration(unknown compound) 4.7e-08 M, Km(beta-D-Glucose) 0.00475 ± 0.00048 M, Km(NAD+) 1.91e-06 ± 3e-07 M, Kd(NAD+) 1.19e-06 ± 2.1e-07 M
Cavia porcellus: glucose 1-dehydrogenase (EC 1.1.1.47). Source: SUBCELLULAR DISTRIBUTION AND PROPERTIES OF HEPATIC GLUCOSE DEHYDROGENASES OF SELECTED VERTEBRATES (PMID 14342292).
  - forward direction; tissue liver; pH 7.8, 25 °C; Km(beta-D-Glucose) 0.4 M, Vmax 3e-06 mol s^-1 g^-1
Columba sp.: glucose 1-dehydrogenase (EC 1.1.1.47). Source: SUBCELLULAR DISTRIBUTION AND PROPERTIES OF HEPATIC GLUCOSE DEHYDROGENASES OF SELECTED VERTEBRATES (PMID 14342292).
  - forward direction; tissue liver; pH 8, 25 °C; Vmax 2.783e-06 mol s^-1 g^-1, Km(beta-D-Glucose) 0.7 M
Gallus gallus: glucose 1-dehydrogenase (EC 1.1.1.47). Source: SUBCELLULAR DISTRIBUTION AND PROPERTIES OF HEPATIC GLUCOSE DEHYDROGENASES OF SELECTED VERTEBRATES (PMID 14342292).
  - forward direction; tissue liver; pH 7.9, 25 °C; Vmax 2.417e-06 mol s^-1 g^-1, Km(beta-D-Glucose) 0.5 M
Homo sapiens: glucose 1-dehydrogenase (EC 1.1.1.47), H6PD (O95479). Source: SUBCELLULAR DISTRIBUTION AND PROPERTIES OF HEPATIC GLUCOSE DEHYDROGENASES OF SELECTED VERTEBRATES (PMID 14342292).
  - forward direction; tissue liver; pH 7.8, 25 °C; Vmax 4.667e-06 mol s^-1 g^-1, Km(beta-D-Glucose) 0.17 M
  - forward direction; tissue liver; pH 8.3, 25 °C; Km(beta-D-Glucose) 0.16 M, Vmax 3.333e-06 mol s^-1 g^-1
Lagothrix lagotricha: glucose 1-dehydrogenase (EC 1.1.1.47). Source: SUBCELLULAR DISTRIBUTION AND PROPERTIES OF HEPATIC GLUCOSE DEHYDROGENASES OF SELECTED VERTEBRATES (PMID 14342292).
  - forward direction; tissue liver; pH 7.8, 25 °C; Vmax 5.867e-06 mol s^-1 g^-1, Km(beta-D-Glucose) 0.2 M
Mus musculus: glucose 1-dehydrogenase (EC 1.1.1.47), H6pd (Q8CFX1). Source: SUBCELLULAR DISTRIBUTION AND PROPERTIES OF HEPATIC GLUCOSE DEHYDROGENASES OF SELECTED VERTEBRATES (PMID 14342292).
  - forward direction; tissue liver; pH 7.8, 25 °C; Km(beta-D-Glucose) 0.4 M
Paralabrax clathratus: glucose 1-dehydrogenase (EC 1.1.1.47). Source: SUBCELLULAR DISTRIBUTION AND PROPERTIES OF HEPATIC GLUCOSE DEHYDROGENASES OF SELECTED VERTEBRATES (PMID 14342292).
  - forward direction; tissue liver; pH 7.8, 25 °C; Km(beta-D-Glucose) 0.14 M, Vmax 4.967e-06 mol s^-1 g^-1
Pituophis catenifer: glucose 1-dehydrogenase (EC 1.1.1.47). Source: SUBCELLULAR DISTRIBUTION AND PROPERTIES OF HEPATIC GLUCOSE DEHYDROGENASES OF SELECTED VERTEBRATES (PMID 14342292).
  - forward direction; tissue liver; pH 8, 25 °C; Vmax 1.387e-05 mol s^-1 g^-1, Km(beta-D-Glucose) 1.7 M
Rattus norvegicus: glucose 1-dehydrogenase (EC 1.1.1.47). Source: SUBCELLULAR DISTRIBUTION AND PROPERTIES OF HEPATIC GLUCOSE DEHYDROGENASES OF SELECTED VERTEBRATES (PMID 14342292).
  - forward direction; tissue liver; pH 7.9, 25 °C; Vmax 2.65e-06 mol s^-1 g^-1, Km(beta-D-Glucose) 0.7 M
Scomber scombrus: glucose 1-dehydrogenase (EC 1.1.1.47). Source: SUBCELLULAR DISTRIBUTION AND PROPERTIES OF HEPATIC GLUCOSE DEHYDROGENASES OF SELECTED VERTEBRATES (PMID 14342292).
  - forward direction; tissue liver; pH 8, 25 °C; Vmax 5.9e-06 mol s^-1 g^-1, Km(beta-D-Glucose) 0.15 M
Sulfolobus solfataricus: glucose 1-dehydrogenase (EC 1.1.1.47), gdh (O93715). Source: Glucose dehydrogenase from the thermoacidophilic archaebacterium Sulfolobus solfataricus (PMID 3827812).
  - forward direction; rate law Michaelis-Menten; pH 8, 70 °C; Vmax 0.0055 mol s^-1 g^-1, concentration(beta-D-Glucose) 0 to 0.04 M, concentration(NAD+) 0.005 M, Km(beta-D-Glucose) 0.008 M
  - forward direction; inhibited by NADPH; rate law Competitive inhibition; pH 8, 70 °C; concentration(beta-D-Glucose) 0.04 M, Vmax 0.0055 mol s^-1 g^-1, concentration(NAD+) 0 to 0.005 M, Km(NAD+) 0.0012 M, Ki(NADPH) 7.5e-05 M
Sus scrofa: glucose 1-dehydrogenase (EC 1.1.1.47). Source: SUBCELLULAR DISTRIBUTION AND PROPERTIES OF HEPATIC GLUCOSE DEHYDROGENASES OF SELECTED VERTEBRATES (PMID 14342292).
  - forward direction; tissue liver; pH 8.1, 25 °C; Km(beta-D-Glucose) 0.06 M, Vmax 4.267e-06 mol s^-1 g^-1
Sus scrofa: glucose 1-dehydrogenase (EC 1.1.1.47). Source: Affinity chromatography of glucose dehydrogenase (PMID 3350116).
  - forward direction; tissue liver; pH 7.5, 37 °C; Km(beta-D-Glucose) 0.0032 ± 0.0003 M, Km(NAD+) 2.8e-06 ± 1.1e-06 M
  - forward direction; tissue liver; pH 9, 37 °C; Km(NAD+) 2.9e-06 ± 6e-07 M, Km(beta-D-Glucose) 0.0046 ± 0.0003 M
Sus scrofa: glucose 1-dehydrogenase (EC 1.1.1.47). Source: Glucose dehydrogenase from pig liver. I. Isolation and purification (PMID 4392298).
  - forward direction; tissue liver; rate law Michaelis-Menten; pH 9.9, 30 °C; concentration(NAD+) 5e-05 M, Km(beta-D-Glucose) 0.07 M, concentration(beta-D-Glucose) 0.02 to 0.14 M
  - forward direction; tissue liver; rate law Michaelis-Menten; pH 9.9, 30 °C; Km(NAD+) 3.3e-07 M, concentration(NAD+) 0 to 5e-05 M
Sus scrofa: glucose 1-dehydrogenase (EC 1.1.1.47). Source: Characterization studies of glucose dehydrogenase (PMID 6641908).
  - forward direction; tissue liver; pH 7.5, 37 °C; concentration(unknown compound) 2.7e-08 M, Km(beta-D-Glucose) 2.43e-06 ± 1.9e-07 M, Vmax 2.683e-08 ± 2e-09 M s^-1, concentration(NAD+) 1e-06 to 5e-05 M, Km(NAD+) 0.00506 ± 0.00046 M, Kd(NAD+) 2.42e-06 ± 1.7e-07 M
  - forward direction; tissue liver; pH 10, 37 °C; Km(beta-D-Glucose) 3.17e-06 ± 3.2e-07 M, Km(NAD+) 0.00456 ± 0.00041 M, Vmax 2.1e-08 ± 1.333e-09 M s^-1, concentration(unknown compound) 2.7e-08 M, Kd(NAD+) 6.21e-06 ± 4e-07 M, concentration(NAD+) 1e-06 to 5e-05 M
Sus scrofa: glucose 1-dehydrogenase (EC 1.1.1.47). Source: A kinetic study of pig liver glucose dehydrogenase (PMID 8012).
  - forward direction; tissue liver; rate law Ordered Bi Bi; pH 10, 30 °C; concentration(beta-D-Glucose) 0.0033 to 0.1 M, concentration(unknown compound) 8.1e-08 M, Kd(NAD+) 1.5e-05 ± 1e-06 M, Vmax 5.667e-10 ± 1.667e-11 M s^-1, concentration(NAD+) 1.025e-05 to 8.2e-05 M, Km(NAD+) 3.9e-05 ± 2e-06 M, Km(beta-D-Glucose) 0.073 ± 0.004 M
  - forward direction; tissue liver; rate law Noncompetitive product inhibition; pH 10, 30 °C; Km(NAD+) 3.9e-05 ± 2e-06 M, Vmax 5.667e-10 ± 1.667e-11 M s^-1, concentration(beta-D-Glucose) 0.005 to 0.067 M, concentration(NADH) 4e-05 to 0.00016 M, Ki(NADH) 4.5e-05 M, concentration(unknown compound) 8.1e-08 M, Km(beta-D-Glucose) 0.073 ± 0.004 M, Kd(NAD+) 1.5e-05 ± 1e-06 M, concentration(NAD+) 4.1e-05 M
  - forward direction; tissue liver; rate law Competitive product inhibition; pH 10, 30 °C; Kd(NAD+) 1.5e-05 ± 1e-06 M, concentration(NAD+) 1.025e-05 to 8.2e-05 M, concentration(unknown compound) 8.1e-08 M, Vmax 5.667e-10 ± 1.667e-11 M s^-1, Km(NAD+) 3.9e-05 ± 2e-06 M, concentration(beta-D-Glucose) 0.0167 M, concentration(NADH) 2e-05 to 8e-05 M, Km(beta-D-Glucose) 0.073 ± 0.004 M, Ki(NADH) 6.4e-05 M
  - forward direction; tissue liver; inhibited by Glucose 6-phosphate; rate law Uncompetitive inhibition; pH 10, 30 °C; concentration(Glucose 6-phosphate) 5e-07 to 5e-06 M, Km(NAD+) 3.9e-05 ± 2e-06 M, Kd(NAD+) 1.5e-05 ± 1e-06 M, concentration(unknown compound) 8.1e-08 M, concentration(beta-D-Glucose) 0.0333 M, Kd(Glucose 6-phosphate) 4e-06 M, Vmax 5.667e-10 ± 1.667e-11 M s^-1, concentration(NAD+) 2.05e-05 to 0.000123 M, Km(beta-D-Glucose) 0.073 ± 0.004 M
  - forward direction; tissue liver; inhibited by Glucose 6-phosphate; rate law Competitive inhibition; pH 10, 30 °C; Km(beta-D-Glucose) 0.073 ± 0.004 M, Kd(NAD+) 1.5e-05 ± 1e-06 M, concentration(beta-D-Glucose) 0.00833 to 0.067 M, concentration(NAD+) 4.1e-05 M, Kd(Glucose 6-phosphate) 3.6e-06 M, Km(NAD+) 3.9e-05 ± 2e-06 M, Vmax 5.667e-10 ± 1.667e-11 M s^-1, concentration(unknown compound) 8.1e-08 M, concentration(Glucose 6-phosphate) 5e-07 to 5e-06 M

Reaction: NAD+ + beta-D-Glucose <-> NADH + H+ + D-Glucono-1,5-lactone (SABIO-RK)